a (12S)-12-methyl-3-oxotetradecanoyl-[acp] (cpd48411) in ModelSEED biochemistry

formula C29H52N3O10PR2S, charge 0; SMILES *[NH2+][C@@H](COP(=O)([O-])OCC(C)(C)[C@@H](O)C(=O)NCCC(=O)NCCSC(=O)CC(=O)CCCCCCCC[C@@H](C)CC)C(*)=O

Synonyms: a (12S)-12-methyl-3-oxotetradecanoyl-[acyl-carrier protein]

MetaCyc 12-Methyl-3-Oxotetradecanoyl-ACPs

Formed in:
- Malonyl-acyl-carrierprotein- + a (10S)-10-methyldodecanoyl-[acp] <=> CO2 + ACP + a (12S)-12-methyl-3-oxotetradecanoyl-[acp] (rxn57851)
- NADP + a (3R,12S)-3-hydroxy-12-methyltetradecanoyl-[acp] <=> NADPH + H+ + a (12S)-12-methyl-3-oxotetradecanoyl-[acp] (rxn58132)